Organism: Sclerotinia sclerotiorum (strain ATCC 18683 / 1980 / Ss-1) (White mold) (Whetzelinia sclerotiorum)

Sub-pathway: L-ornithine and N-acetyl-L-glutamate from L-glutamate and N(2)-acetyl-L-ornithine (cyclic)
Step 1 of 1: Arginine biosynthesis bifunctional protein ArgJ 1, mitochondrial, gene SS1G_00621, UniProt A7E5P6, EC 2.3.1.35, 2.3.1.1
  N(2)-acetyl-L-ornithine + L-glutamate = N-acetyl-L-glutamate + L-ornithine [RHEA:15349]
  L-glutamate + acetyl-CoA = N-acetyl-L-glutamate + CoA + H(+) [RHEA:24292]
  Location: Mitochondrion matrix
  Function: Catalyzes two activities which are involved in the cyclic version of arginine biosynthesis: the synthesis of acetylglutamate from glutamate and acetyl-CoA, and of ornithine by transacetylation between acetylornithine and glutamate.
  Evidence for the pathway: by sequence model
Step 1 of 1: Arginine biosynthesis bifunctional protein ArgJ 2, mitochondrial, gene SS1G_03359, UniProt A7EDG9, EC 2.3.1.35, 2.3.1.1
  N(2)-acetyl-L-ornithine + L-glutamate = N-acetyl-L-glutamate + L-ornithine [RHEA:15349]
  L-glutamate + acetyl-CoA = N-acetyl-L-glutamate + CoA + H(+) [RHEA:24292]
  Location: Mitochondrion matrix
  Evidence for the pathway: by sequence model

Sub-pathway: N(2)-acetyl-L-ornithine from L-glutamate
Step 1 of 4: Arginine biosynthesis bifunctional protein ArgJ 1, mitochondrial, gene SS1G_00621, UniProt A7E5P6, EC 2.3.1.35, 2.3.1.1
  N(2)-acetyl-L-ornithine + L-glutamate = N-acetyl-L-glutamate + L-ornithine [RHEA:15349]
  L-glutamate + acetyl-CoA = N-acetyl-L-glutamate + CoA + H(+) [RHEA:24292]
  Location: Mitochondrion matrix
  Evidence for the pathway: by sequence model
Step 1 of 4: Arginine biosynthesis bifunctional protein ArgJ 2, mitochondrial, gene SS1G_03359, UniProt A7EDG9, EC 2.3.1.35, 2.3.1.1
  N(2)-acetyl-L-ornithine + L-glutamate = N-acetyl-L-glutamate + L-ornithine [RHEA:15349]
  L-glutamate + acetyl-CoA = N-acetyl-L-glutamate + CoA + H(+) [RHEA:24292]
  Location: Mitochondrion matrix
  Evidence for the pathway: by sequence model
Step 1 of 4: Amino-acid acetyltransferase, mitochondrial, gene arg2, UniProt A7F8R0, EC 2.3.1.1
  L-glutamate + acetyl-CoA = N-acetyl-L-glutamate + CoA + H(+) [RHEA:24292]
  Location: Mitochondrion
  Function: N-acetylglutamate synthase involved in arginine biosynthesis.

Pathway: L-arginine biosynthesis (amino-acid biosynthesis) in Sclerotinia sclerotiorum (strain ATCC 18683 / 1980 / Ss-1) (White mold) (Whetzelinia sclerotiorum).
